Reaction: an aromatic L-alpha-amino acid (MNXM152258) + glyoxylate (MNXM69) = glycine (MNXM29) + an aromatic oxo-acid (MNXM730323)
Not balanced or not checked.
Compounds:
- an aromatic L-alpha-amino acid (MNXM152258; chebi:84824), C2H4NO2*, charge 0, SMILES [*][C@H]([NH3+])C(=O)[O-]
- glyoxylate (MNXM69; chebi:36655), C2HO3, charge -1, SMILES O=CC(=O)[O-]
- glycine (MNXM29; chebi:57305), C2H5NO2, charge 0, SMILES [NH3+]CC(=O)[O-]
- an aromatic oxo-acid (MNXM730323; chebi:73309), C2O3*, charge -1, SMILES [*]C(=O)C(=O)[O-]

The same reaction in each source database:
- Rhea: an aromatic L-alpha-amino acid + glyoxylate = an aromatic oxo-acid + glycine

Names: aromatic-amino-acid--glyoxylate transaminase
EC numbers: 2.6.1.60 (aromatic-amino-acid--glyoxylate transaminase)
Source identifiers: Rhea 10900
MetaNetX MNXR165434
